Organism: Sulfurihydrogenibium sp. (strain YO3AOP1)

Member: Glycerol-3-phosphate dehydrogenase [NAD(P)+], gene gpsA (SYO3AOP1_1528), UniProt B2V656, EC 1.1.1.94
  dihydroxyacetone phosphate + NADH + H(+) => sn-glycerol 3-phosphate + NAD(+) [RHEA:11092]
  dihydroxyacetone phosphate + NADPH + H(+) => sn-glycerol 3-phosphate + NADP(+) [RHEA:11096]
  Location: Cytoplasm
  Function: Catalyzes the reduction of the glycolytic intermediate dihydroxyacetone phosphate (DHAP) to sn-glycerol 3-phosphate (G3P), the key precursor for phospholipid synthesis.
  Evidence for the pathway: by sequence model

Pathway: glycerophospholipid metabolism (membrane lipid metabolism) in Sulfurihydrogenibium sp. (strain YO3AOP1).
